Organism: Homo sapiens
EC: 6.3.4.3
Copies in the complex: 2

Function
May provide the missing metabolic reaction required to link the mitochondria and the cytoplasm in the mammalian model of one-carbon folate metabolism in embryonic an transformed cells complementing thus the enzymatic activities of MTHFD2 (By similarity).

Reactions catalysed
Adenosine triphosphate + Tetrahydrofolic acid + Formic acid => Adenosine diphosphate + 10-Formyltetrahydrofolate + Phosphate

Enzyme or complex: Monofunctional C1-tetrahydrofolate synthase, mitochondrial (MTHFD1L, UniProt Q6UB35)